MNXR164478: reaction in the MetaNetX namespace

Reaction: a soluble holo-[acyl-carrier protein] (MNXM1089870) + 2 S-adenosyl-L-methionine (MNXM1363767) + 7 H(+) (MNXM1) + an acetyl-[acp] (MNXM727675) + 4 a malonyl-[acp] (MNXM731939) + 5 NADPH (MNXM738702) = 2 S-adenosyl-L-homocysteine (MNXM1102167) + 4 CO2 (MNXM13) + 5 NADP(+) (MNXM5) + 5 a soluble [acyl-carrier protein] (MNXM740695) + a (3S,4R,6E,8R,9S)-3,9-dihydroxy-4,8-dimethyldec-6-enoyl-[acp] (MNXM743922) + 2 H2O (WATER)
Mass and charge balanced.
Compounds:
- a soluble holo-[acyl-carrier protein] (MNXM1089870; metacycM:holo-ACP), C14H25N3O8PS*2, charge -1, SMILES [*]N[C@@H](COP(=O)([O-])OCC(C)(C)[C@@H](O)C(=O)NCCC(=O)NCCS)C([*])=O
- S-adenosyl-L-methionine (MNXM1363767; chebi:59789), C15H23N6O5S, charge 1, SMILES C[S+](CC[C@H]([NH3+])C(=O)[O-])C[C@H]1O[C@@H](N2C=NC3=C2N=CN=C3N)[C@H](O)[C@@H]1O
- H(+) (MNXM1; mnx:PROTON), H, charge 1, SMILES [H+]
- an acetyl-[acp] (MNXM727675; metacycM:ACETYL-ACP), C16H27N3O9PS*2, charge -1, SMILES [*]N[C@@H](COP(=O)([O-])OCC(C)(C)[C@@H](O)C(=O)NCCC(=O)NCCSC(C)=O)C([*])=O
- a malonyl-[acp] (MNXM731939; metacycM:MALONYL-ACP), C17H26N3O11PS*2, charge -2, SMILES [*]N[C@@H](COP(=O)([O-])OCC(C)(C)[C@@H](O)C(=O)NCCC(=O)NCCSC(=O)CC(=O)[O-])C([*])=O
- NADPH (MNXM738702; chebi:57783), C21H26N7O17P3, charge -4, SMILES NC(=O)C1=CN([C@@H]2O[C@H](COP(=O)([O-])OP(=O)([O-])OC[C@H]3O[C@@H](N4C=NC5=C4N=CN=C5N)[C@H](OP(=O)([O-])[O-])[C@@H]3O)[C@@H](O)[C@H]2O)C=CC1
- S-adenosyl-L-homocysteine (MNXM1102167; chebi:57856), C14H20N6O5S, charge 0, SMILES NC1=NC=NC2=C1N=CN2[C@@H]1O[C@H](CSCC[C@H]([NH3+])C(=O)[O-])[C@@H](O)[C@H]1O
- CO2 (MNXM13; chebi:16526), CO2, charge 0, SMILES O=C=O
- NADP(+) (MNXM5; chebi:58349), C21H25N7O17P3, charge -3, SMILES NC(=O)C1=CC=C[N+]([C@@H]2O[C@H](COP(=O)([O-])OP(=O)([O-])OC[C@H]3O[C@@H](N4C=NC5=C4N=CN=C5N)[C@H](OP(=O)([O-])[O-])[C@@H]3O)[C@@H](O)[C@H]2O)=C1
- a soluble [acyl-carrier protein] (MNXM740695; metacycM:ACP), C14H25N3O8PS*2, charge -1, SMILES [*]N[C@@H](COP(=O)([O-])OCC(C)(C)[C@@H](O)C(=O)NCCC(=O)NCCS)C([*])=O
- a (3S,4R,6E,8R,9S)-3,9-dihydroxy-4,8-dimethyldec-6-enoyl-[acp] (MNXM743922; metacycM:MMPD-Product-ACP), C26H45N3O11PS*2, charge -1, SMILES [*]N[C@@H](COP(=O)([O-])OCC(C)(C)[C@@H](O)C(=O)NCCC(=O)NCCSC(=O)C[C@H](O)[C@H](C)C/C=C/[C@@H](C)[C@H](C)O)C([*])=O
- H2O (WATER; mnx:WATER), H2O, charge 0, SMILES [H]O[H]
EC numbers: 2.3.1.M60

The same reaction in each source database:
- MetaCyc RXN-19848: 2 S-adenosyl-L-methionine + a soluble holo-[acyl-carrier protein] + an acetyl-[acp] + 4 a malonyl-[acp] + 5 NADPH + 7 H+ => a (3S,4R,6E,8R,9S)-3,9-dihydroxy-4,8-dimethyldec-6-enoyl-[acp] + 4 CO2 + 2 S-adenosyl-L-homocysteine + 5 NADP+ + 2 H2O + 5 a soluble [acyl-carrier protein]
